# Flavohemoprotein (YHB1, YGR234W, UniProt P39676); also called Flavohemoglobin, Hemoglobin-like protein, Nitric oxide dioxygenase, NO oxygenase, NOD

Organism: Saccharomyces cerevisiae S288C
EC: 1.14.12.17
Location: Cytoplasm
General function: Involved in oxidoreductase activity
Specific function: In the presence of oxygen and NADH, it has NADH oxidase activity, which leads to the generation of superoxide and H(2)O(2). Under anaerobic conditions, it also exhibits nitric oxide reductase and FAD reductase activities. However, all these reactions are much lower than NOD activity

## Metabolites
Nitrate; no

## Gene Ontology
Function: heme binding; oxygen binding; catalytic activity; binding; ion binding; cation binding; metal ion binding; transition metal ion binding; iron ion binding; oxidoreductase activity
Process: oxidation reduction; establishment of localization; transport; gas transport; oxygen transport; metabolic process

## References
PMID 1594608, PMID 8701610, PMID 9169869, PMID 17322287, PMID 7896850, PMID 8810268, PMID 9545281, PMID 10922365, PMID 10758168, PMID 14562106, PMID 18407956